Pathway figure: Mechanism on this research
Paper: Long noncoding RNA CASC11 promotes hepatocarcinogenesis and HCC progression through EIF4A3‐mediated E2F1 activation. Hang Song, et al. Clin Transl Med. 2020 Nov;10(7):e220. PMC7643871, F8
Text mining of the figure suggests these Homo sapiens genes: PIK3CA, PIK3CG, PIK3R3, PIK3R4, PIK3CB, PIK3CD, PIK3R5, PIK3R6, NFKB1, NFKB2, REL, RELA, RELB, AKT2, AKT3, AKT1

Caption: Schematic diagram of mechanism on this research. CASC11, modulated by YY1, recruits EIF4A3 and further regulates E2F1 and then further impacts the activation of NF‐κB signaling and PI3K/AKT/mTOR pathway in HCC and PD‐L1 expression
